Caption: DOXP pathway of isoprenoid biosynthesis in M. tuberculosis. The metabolic pathway from Dxs to LytB is shown. Enzyme names are given with the corresponding H37Rv gene numbers in parentheses. IPP, isopentenyl phosphate; DMAPP, dimethylallyl pyrophosphate HMB-PP, (E)-4-hydroxy-3-methyl-but-2-enyl pyrophosphate is boxed.
Paper: The Nonmevalonate Pathway of Isoprenoid Biosynthesis in Mycobacterium tuberculosis Is Essential and Transcriptionally Regulated by Dxs   . Amanda C. Brown, et al. J Bacteriol. 2010 May;192(9):2424-2433. PMC2863480, F1
Pathway figure: DOXP pathway of isoprenoid biosynthesis in M
